Ubiquitin E3 ligase (Lrrc41, Tceb1, Tceb2, Cul5, Rbx1)
Rattus norvegicus, CORUM

Ubiquitin E3 ligases covalently attach ubiquitin to a lysine residue on target proteins. The ubiquitin ligase is referred to as an E3 and operates in conjunction with an E1 ubiquitin-activating enzyme and an E2 ubiquitin-conjugating enzyme. Polyubiquitination marks proteins for degradation by the proteasome.

Synonyms: Muf1-Elongin BC-Cul5-Rbx1 complex
Functions: protein ubiquitination; ubiquitin-dependent protein catabolic process
Purification: coimmunoprecipitation
Reference: PMID 11384984

Subunits (5):
- Rbx1 (ring-box 1): Protein Rbx1
- Eloc (elongin C): Transcription elongation factor B polypeptide 1
- Cul5 (cullin 5): Cullin-5
- Lrrc41 (leucine rich repeat containing 41): Leucine-rich repeat-containing protein 41
- Elob (elongin B): Transcription elongation factor B polypeptide 2
